Organism: Homo sapiens

Steps in order:

(1) GRB2:SOS1 complex binds phosphorylated ERBB4:ERBB2 heterodimers
Reaction: GRB2-1:SOS1 [cytosol] + Phosphorylated ERBB2:ERBB4 heterodimers [plasma membrane] => GRB2:SOS1:P-ERBB2:P-ERBB4 [plasma membrane]
GRB2:SOS1 complex binds to phosphorylated tyrosine residue Y1139 of ERBB2 in complex with ERBB4.
Where:
  GRB2-1:SOS1 = complex of GRB2-1, SOS1
  Phosphorylated ERBB2:ERBB4 heterodimers = any of Phosphorylated ERBB2:ERBB4cyt1 heterodimers, Phosphorylated ERBB2:ERBB4cyt2 heterodimers
  Phosphorylated ERBB2:ERBB4cyt1 heterodimers = any of NRGs/EGFLs:p-ERBB4cyt1:p-6Y-ERBB2, NRGs/EGFLs:p-ERBB4cyt1:p-7Y-ERBB2
  NRGs/EGFLs:p-ERBB4cyt1:p-6Y-ERBB2 = complex of NRGs/EGF-like ligands:p-ERBB4cyt1, p-6Y-ERBB2
  NRGs/EGF-like ligands:p-ERBB4cyt1 = complex of p-ERBB4cyt1, NRGs/EGF-like ligands
  p-ERBB4cyt1 = any of p-ERBB4 JM-A CYT-1, p-ERBB4 JM-B CYT-1
  p-ERBB4 JM-A CYT-1: with O4'-phospho-L-tyrosine at 1056, O4'-phospho-L-tyrosine at 1188, O4'-phospho-L-tyrosine at 1242
  p-ERBB4 JM-B CYT-1: with O4'-phospho-L-tyrosine at 1046, O4'-phospho-L-tyrosine at 1178, O4'-phospho-L-tyrosine at 1232
  NRGs/EGF-like ligands = any of EGF-like growth factors, NRG1/2/3/4
  EGF-like growth factors = any of BTC(32-111), EREG(63-108), HBEGF(63-148)
  NRG1/2/3/4 = any of NRG1, NRG4, NRG2, NRG3
  p-6Y-ERBB2: with O4'-phospho-L-tyrosine at 1023, O4'-phospho-L-tyrosine at 1139, O4'-phospho-L-tyrosine at 1196, O4'-phospho-L-tyrosine at 1221, O4'-phospho-L-tyrosine at 1222, O4'-phospho-L-tyrosine at 1248
  NRGs/EGFLs:p-ERBB4cyt1:p-7Y-ERBB2 = complex of NRGs/EGF-like ligands:p-ERBB4cyt1, p-7Y-ERBB2
  p-7Y-ERBB2: with O4'-phospho-L-tyrosine at 1023, O4'-phospho-L-tyrosine at 1139, O4'-phospho-L-tyrosine at 1196, O4'-phospho-L-tyrosine at 1221, O4'-phospho-L-tyrosine at 1222, O4'-phospho-L-tyrosine at 1248, O4'-phospho-L-tyrosine at 877
  Phosphorylated ERBB2:ERBB4cyt2 heterodimers = any of NRGs/EGFLs:p-ERBB4cyt2:p-6Y-ERBB2, NRGs/EGFLs:p-ERBB4cyt2:p-7Y-ERBB2
  NRGs/EGFLs:p-ERBB4cyt2:p-6Y-ERBB2 = complex of NRGs/EGF-like ligands:p-ERBB4cyt2, p-6Y-ERBB2
  NRGs/EGF-like ligands:p-ERBB4cyt2 = complex of p-Y1172,Y1226-ERBB4 JM-A CYT-2 isoform, NRGs/EGF-like ligands
  p-Y1172,Y1226-ERBB4 JM-A CYT-2 isoform: with O4'-phospho-L-tyrosine at 1172, O4'-phospho-L-tyrosine at 1226
  NRGs/EGFLs:p-ERBB4cyt2:p-7Y-ERBB2 = complex of NRGs/EGF-like ligands:p-ERBB4cyt2, p-7Y-ERBB2
  GRB2:SOS1:P-ERBB2:P-ERBB4 = complex of GRB2-1:SOS1, Phosphorylated ERBB2:ERBB4 heterodimers
Evidence (PubMed): 8622888
Follows, from another pathway: Trans-autophosphorylation of p-Y877-ERBB2 heterodimers; Trans-autophosphorylation of ERBB2 heterodimers
Next: step 2
Leads on, in another pathway, to: RAS GEFs promote RAS nucleotide exchange

(2) RAS guanyl nucleotide exchange mediated by SOS1 bound to GRB2 in complex with phosphorylated ERBB4:ERBB2 heterodimers
Reaction: p21 RAS:GDP [plasma membrane] + GTP [cytosol] => GDP [cytosol] + p21 RAS:GTP [plasma membrane]
Catalyst: GRB2:SOS1:P-ERBB2:P-ERBB4 [plasma membrane], guanyl-nucleotide exchange factor activity
SOS1 bound to GRB2 in complex with any of the phosphorylated ERBB2:ERBB4 heterodimers catalyzes guanyl-nucleotide exchange on RAS, leading to the activation of the MAP kinase cascade.
Where:
  p21 RAS:GDP = complex of GDP, mature p21 RAS
  mature p21 RAS = any of S-Farn-Me-PalmS KRAS4A, S-Farn-Me PalmS NRAS, S-Farn-Me-2xPalmS HRAS, S-Farn-Me KRAS4B
  S-Farn-Me-PalmS KRAS4A: with S-farnesyl-L-cysteine methyl ester at 186, S-palmitoyl-L-cysteine at 180
  S-Farn-Me PalmS NRAS: with S-farnesyl-L-cysteine methyl ester at 186, S-palmitoyl-L-cysteine at 181
  S-Farn-Me-2xPalmS HRAS: with S-farnesyl-L-cysteine methyl ester at 186, S-palmitoyl-L-cysteine at 181, S-palmitoyl-L-cysteine at 184
  S-Farn-Me KRAS4B: with S-farnesyl-L-cysteine methyl ester at 185
  p21 RAS:GTP = complex of GTP, mature p21 RAS
Evidence (PubMed): 8622888

(3) GRB2:SOS1 complex binds phosphorylated EGFR:ERBB2 heterodimer
Reaction: GRB2-1:SOS1 [cytosol] + Phosphorylated ERBB2:EGFR heterodimers [plasma membrane] => GRB2:SOS1:P-ERBB2:P-EGFR [plasma membrane]
Phosphorylated ERBB2:EGFR heterodimer recruits GRB2:SOS1 complex through phosphorylated tyrosine residues on either ERBB2 or EGFR that serve as direct docking sites for GRB2 (Xie et al. 1995).
Where:
  Phosphorylated ERBB2:EGFR heterodimers = any of EGF:p-6Y-EGFR:p-6Y,Y1112-ERBB2, EGF:p-6Y-EGFR:p-7Y,Y1112-ERBB2
  EGF:p-6Y-EGFR:p-6Y,Y1112-ERBB2 = complex of EGF:p-6Y-EGFR, p-6Y,Y1112-ERBB2
  EGF:p-6Y-EGFR = complex of p-6Y-EGFR, EGF
  p-6Y-EGFR: with O4'-phospho-L-tyrosine at 1016, O4'-phospho-L-tyrosine at 1069, O4'-phospho-L-tyrosine at 1092, O4'-phospho-L-tyrosine at 1110, O4'-phospho-L-tyrosine at 1172, O4'-phospho-L-tyrosine at 1197
  p-6Y,Y1112-ERBB2: with O4'-phospho-L-tyrosine at 1023, O4'-phospho-L-tyrosine at 1112, O4'-phospho-L-tyrosine at 1139, O4'-phospho-L-tyrosine at 1196, O4'-phospho-L-tyrosine at 1221, O4'-phospho-L-tyrosine at 1222, O4'-phospho-L-tyrosine at 1248
  EGF:p-6Y-EGFR:p-7Y,Y1112-ERBB2 = complex of EGF:p-6Y-EGFR, p-7Y,Y1112-ERBB2
  p-7Y,Y1112-ERBB2: with O4'-phospho-L-tyrosine at 1023, O4'-phospho-L-tyrosine at 1112, O4'-phospho-L-tyrosine at 1139, O4'-phospho-L-tyrosine at 1196, O4'-phospho-L-tyrosine at 1221, O4'-phospho-L-tyrosine at 1222, O4'-phospho-L-tyrosine at 1248, O4'-phospho-L-tyrosine at 877
  GRB2:SOS1:P-ERBB2:P-EGFR = complex of GRB2-1:SOS1, Phosphorylated ERBB2:EGFR heterodimers
Evidence (PubMed): 8530511
Follows, from another pathway: Trans-autophosphorylation of p-Y877-ERBB2 heterodimers; Trans-autophosphorylation of ERBB2 heterodimers
Next: step 4
Leads on, in another pathway, to: RAS GEFs promote RAS nucleotide exchange

(4) RAS guanyl-nucleotide exchange mediated by SOS1 in complex with GRB2 and phosphorylated EGFR:ERBB2 heterodimers
Reaction: p21 RAS:GDP [plasma membrane] + GTP [cytosol] => GDP [cytosol] + p21 RAS:GTP [plasma membrane]
Catalyst: GRB2:SOS1:P-ERBB2:P-EGFR [plasma membrane], guanyl-nucleotide exchange factor activity
SOS1 bound to GRB2 in complex with phosphorylated ERBB2:EGFR heterodimer catalyzes guanyl-nucleotide exchange on RAS, leading to activation of the MAP kinase cascade (Janes et al. 1994).
Evidence (PubMed): 7970720

Genes (16): BTC, EGF, EGFR, ERBB2, ERBB4, EREG, GRB2, HBEGF, HRAS, KRAS, NRAS, NRG1, NRG2, NRG3, NRG4, SOS1

These steps make up the pathway: GRB2 events in ERBB2 signaling
Reactome R-HSA-1963640

Part of: Signaling by ERBB2

ERBB2:EGFR and ERBB2:ERBB4 can directly recruit GRB2:SOS1 complex through phosphorylated C-tail tyrosines of EGFR (Y1068 and Y1086) and ERBB2 (Y1139) that serve as docking sites for GRB2 (Xie et al. 1995, Sepp-Lorenzino et al. 1996), which, again, results in SOS1-mediated guanyl-nucleotide exchange on RAS and activation of RAF and MAP kinases (Janes et al. 1994, Sepp-Lorenzino et al. 1996).